SBML model, repository marinaEM/Hipathia_IFN1_Renin-Angiotensin_analysis: 953 (part 2 of 2)

Organism: Homo sapiens

- NADP+_simple_molecule_cell: level 1 if sa355 = 1 and sa39 = 1 and sa24 = 1 and sa352 = 1 or sa378 = 1 and sa24 = 1 and sa39 = 1 and sa60 = 1 or sa17 = 1 and sa24 = 1 and sa39 = 1 and sa219 = 1 and sa377 = 1 or sa45 = 1 and sa239 = 1 and csa17 = 1; otherwise 0
   inputs: Heme_simple_molecule (activates), O2_simple_molecule (activates), NADPH_simple_molecule_cell (activates), HMOX1_cell (sa352) (activates), L-Arginine_simple_molecule (activates), iNOS (activates), L-Kynurenine_simple_molecule (activates), H+_ion_cell (activates), KMO (activates), NAD+_simple_molecule_cell (activates), ATP_simple_molecule_cell (activates), NADK:Zn2+space_tetramer_complex (activates)
   PMID 15249210, PMID 11463332
   Reactome ID:R-HSA-189398.2 Reactome ID:R-HSA-71200.2 Reactome ID: R-HSA-197198.2
- CO_simple_molecule: level 1 if sa355 = 1 and sa39 = 1 and sa24 = 1 and sa352 = 1; otherwise 0
   inputs: Heme_simple_molecule (activates), O2_simple_molecule (activates), NADPH_simple_molecule_cell (activates), HMOX1_cell (sa352) (activates)
   Reactome ID:R-HSA-189398.2
- ADP_simple_molecule_mitochondrial_space_matrix: level 1 if sa108 = 1 and sa94 = 1 and sa324 = 1 or sa101 = 1 and sa94 = 1 and sa106 = 1; otherwise 0
   inputs: NAD+_simple_molecule_mitochondrial_space_matrix (activates), ATP_simple_molecule_mitochondrial_space_matrix (activates), NADK2 (activates), S-NADPHX_simple_molecule (activates), CARKD (activates)
   Reactome ID:R-HSA-8955030.1 Reactome ID:R-HSA-6806967.2
- NADP+_simple_molecule_mitochondrial_space_matrix: level 1 if sa108 = 1 and sa94 = 1 and sa324 = 1; otherwise 0
   inputs: NAD+_simple_molecule_mitochondrial_space_matrix (activates), ATP_simple_molecule_mitochondrial_space_matrix (activates), NADK2 (activates)
   Reactome ID:R-HSA-8955030.1
- CA_simple_molecule: level 1 if sa31 = 1; otherwise 0
   inputs: 3HAA_simple_molecule (activates)
   PMID 17476692
- Effector_space_T-cell_space_apoptosis_phenotype: level 1 if sa2 = 0; otherwise 0
   inputs: L-Tryptophan_simple_molecule_human_space_host (inhibits)
   PMID 21041655
- NAD+_simple_molecule_cell: level 1 if sa223 = 1 and sa239 = 1 and csa16 = 1 or sa200 = 1 and sa197 = 1 and sa239 = 1 and sa353 = 1 and sa208 = 1; otherwise 0
   inputs: NMN_simple_molecule_cell (activates), ATP_simple_molecule_cell (activates), NMNAT2:Mg2+_complex (activates), NAAD_simple_molecule_cell (activates), L-Gln_simple_molecule (activates), H2O_simple_molecule_cell (activates), NADSYN1_space_hexamer (activates)
   Reactome ID: R-HSA-8939959.2 Reactome ID: R-HSA-197271.2
- Pi_simple_molecule: level 1 if sa101 = 1 and sa94 = 1 and sa106 = 1; otherwise 0
   inputs: S-NADPHX_simple_molecule (activates), ATP_simple_molecule_mitochondrial_space_matrix (activates), CARKD (activates)
   Reactome ID:R-HSA-6806967.2
- PPi_simple_molecule: level 1 if sa200 = 1 and sa197 = 1 and sa239 = 1 and sa353 = 1 and sa208 = 1 or (sa188 = 1 or sa191 = 1) and sa189 = 1 and sa187 = 1 and sa219 = 1 or sa221 = 1 and sa187 = 1 and sa206 = 1; otherwise 0
   inputs: NAAD_simple_molecule_cell (activates), L-Gln_simple_molecule (activates), ATP_simple_molecule_cell (activates), H2O_simple_molecule_cell (activates), NADSYN1_space_hexamer (activates), NCA_simple_molecule (activates), PRPP_simple_molecule (activates), H+_ion_cell (activates), NAPRT1 (activates), Mg2+_ion (activates), NAM_simple_molecule_cell (activates), NAMPT (activates)
   Reactome ID: R-HSA-197271.2 Reactome ID: R-HSA-197186.3 Reactome ID: R-HSA-197250.2
- IDO1_rna: level 1 if sa62 = 1 and sa64 = 0; otherwise 0
   inputs: NO_simple_molecule (inhibits), IFN-G (activates)
   PMID 15249210, PMID 9126284, PMID 23476103
- (ADP-D-ribosyl)(n+1)-acceptor_simple_molecule: level 1 if sa233 = 1 and sa45 = 1 and sa209 = 1; otherwise 0
   inputs: (ADP-D-ribosyl)(n)-acceptor_simple_molecule (activates), NAD+_simple_molecule_cell (activates), PARPs (activates)
   Reactome ID: R-HSA-8938073.1
- QUIN_simple_molecule: level 1 if sa38 = 1; otherwise 0
   inputs: ACS_simple_molecule (activates)
   Reactome ID:R-HSA-197187.2
- AP-DOBu_simple_molecule: level 1 if sa17 = 1 and sa20 = 1 and csa1 = 1 and sa13 = 0 and sa16 = 0 and sa14 = 0; otherwise 0
   inputs: L-Kynurenine_simple_molecule (activates), PYR_simple_molecule (activates), PXLP-KYAT1_complex (activates), I3PROPA (inhibits), L-Phe_simple_molecule (inhibits), I3LACT (inhibits)
   Reactome ID:R-HSA-893596.4
- L-Kynurenine_simple_molecule: level 1 if sa11 = 1 and sa353 = 1 and sa18 = 1; otherwise 0
   inputs: NFK_simple_molecule (activates), H2O_simple_molecule_cell (activates), AFMID (activates)
   PMID 29531094
   Reactome ID:R-HSA-71189.2
- NFK_simple_molecule: level 1 if sa1 = 1 and sa39 = 1 and csa39 = 1 and sa3 = 0 or sa1 = 1 and sa39 = 1 and sa7 = 1; otherwise 0
   inputs: L-Tryptophan_simple_molecule_cell (activates), O2_simple_molecule (activates), IDO1_complex (activates), Epacadostat_drug (inhibits), IDO2 (activates)
   PMID 30338242, PMID 32292563, PMID 29531094, PMID 28523098
   Reactome ID:R-HSA-198563.3 Reactome ID:R-HSA-888614.3
- HMOX1_cell (sa352): level 1 if sa351 = 1 and sa350 = 1; otherwise 0
   inputs: HMOX1_cell (sa351) (activates), Orf3a (activates)
   Could not find this site in identifiers.org. This interaction is described in the Gordon et.al. preprint. https://www.biorxiv.org/content/10.1101/2020.03.22.002386v3
- ACS_simple_molecule: level 1 if sa31 = 1 and sa39 = 1 and sa30 = 1; otherwise 0
   inputs: 3HAA_simple_molecule (activates), O2_simple_molecule (activates), HAAO (activates)
   Reactome ID:R-HSA-71218.2
- Fe2+_ion: level 1 if sa355 = 1 and sa39 = 1 and sa24 = 1 and sa352 = 1; otherwise 0
   inputs: Heme_simple_molecule (activates), O2_simple_molecule (activates), NADPH_simple_molecule_cell (activates), HMOX1_cell (sa352) (activates)
   Reactome ID:R-HSA-189398.2
- apo-IDO1: level 1 if sa65 = 1; otherwise 0
   inputs: IDO1_rna (activates)
- NAAD_simple_molecule_nucleus: level 1 if sa291 = 1 and sa293 = 1 and csa26 = 1; otherwise 0
   inputs: NAMN_simple_molecule_nucleus (activates), ATP_simple_molecule_nucleus (activates), NMNAT1:Zn2+_complex (activates)
   Reactome ID:R-HSA-200512.4
- H+_ion_peroxisome: level 1 if sa286 = 1 and sa288 = 1 and sa284 = 1 and sa289 = 1; otherwise 0
   inputs: NADH_simple_molecule_peroxisome (activates), AMP_simple_molecule_peroxisome (activates), H2O_simple_molecule_peroxisome (activates), NUDT12 (activates)
   Reactome ID:R-HSA-6809287.2
- 2AMA_simple_molecule: level 1 if sa38 = 1 and sa37 = 1; otherwise 0
   inputs: ACS_simple_molecule (activates), ACMSD (activates)
   Reactome ID:R-HSA-71223.2
- NAAD_simple_molecule_mitochondrial_space_matrix: level 1 if sa95 = 1 and sa94 = 1 and csa3 = 1; otherwise 0
   inputs: NAMN_simple_molecule_mitochondrial_space_matrix (activates), ATP_simple_molecule_mitochondrial_space_matrix (activates), NMNAT3:Mg2+_complex (activates)
   Reactome ID:R-HSA-200474.4
- HMOX1_cell (sa351): level 1 if sa341 = 1; otherwise 0
   inputs: HMOX1_rna (activates)
- NAMN_simple_molecule_cell: level 1 if sa224 = 1 and sa239 = 1 and sa237 = 1 or sa224 = 1 and sa239 = 1 and sa236 = 1 or sa41 = 1 and sa187 = 1 and sa219 = 1 and sa207 = 1 or sa221 = 1 and sa187 = 1 and sa206 = 1 or (sa188 = 1 or sa191 = 1) and sa189 = 1 and sa187 = 1 and sa219 = 1; otherwise 0
   inputs: NAR_simple_molecule (activates), ATP_simple_molecule_cell (activates), NMRK2 (activates), NMRK1 (activates), QUIN_simple_molecule (activates), PRPP_simple_molecule (activates), H+_ion_cell (activates), QPRT (activates), NAM_simple_molecule_cell (activates), NAMPT (activates), NCA_simple_molecule (activates), NAPRT1 (activates), Mg2+_ion (activates)
   Reactome ID: R-HSA-8869607.3 Reactome ID: R-HSA-8869606.3 Reactome ID: R-HSA-197268.3 Reactome ID: R-HSA-197250.2 Reactome ID: R-HSA-197186.3
- NCA_simple_molecule: level 1 if sa268 = 1; otherwise 0
   inputs: SLC22A13 (activates)
   Reactome ID: R-HSA-8869603.2
- AdoHcy_simple_molecule: level 1 if sa221 = 1 and sa232 = 1 and sa214 = 1; otherwise 0
   inputs: NAM_simple_molecule_cell (activates), AdoMet_simple_molecule (activates), NNMT (activates)
   Reactome ID: R-HSA-5359451.1
- 3HAA_simple_molecule: level 1 if sa32 = 1 and sa353 = 1 and sa34 = 1; otherwise 0
   inputs: 3HKYN_simple_molecule (activates), H2O_simple_molecule_cell (activates), KYNU (activates)
   Reactome ID:R-HSA-71217.2
- NADH_simple_molecule_cell: level 1 if sa47 = 1 and sa45 = 1 and sa353 = 1; otherwise 0
   inputs: 2AMA_simple_molecule (activates), NAD+_simple_molecule_cell (activates), H2O_simple_molecule_cell (activates)
   Reactome ID:R-HSA-71239.2
- 2AM_simple_molecule: level 1 if sa47 = 1 and sa45 = 1 and sa353 = 1; otherwise 0
   inputs: 2AMA_simple_molecule (activates), NAD+_simple_molecule_cell (activates), H2O_simple_molecule_cell (activates)
   Reactome ID:R-HSA-71239.2
- Regulatory_space_T-cell_space_generation_phenotype: level 1 if sa31 = 1 or csa2 = 1; otherwise 0
   inputs: 3HAA_simple_molecule (activates), AHR/L-KYN_complex (activates)
   PMID 23123095, PMID 28673995, PMID 23123095, PMID 21041655
- H+_ion_mitochondrial_space_matrix: level 1 if sa108 = 1 and sa94 = 1 and sa324 = 1 or sa101 = 1 and sa94 = 1 and sa106 = 1; otherwise 0
   inputs: NAD+_simple_molecule_mitochondrial_space_matrix (activates), ATP_simple_molecule_mitochondrial_space_matrix (activates), NADK2 (activates), S-NADPHX_simple_molecule (activates), CARKD (activates)
   Reactome ID:R-HSA-8955030.1 Reactome ID:R-HSA-6806967.2
- iNOS_rna: level 1 if (sa62 = 1 or csa36 = 1) and sa362 = 0; otherwise 0
   inputs: IFN-G (activates), Nf-KB_space_Complex_complex (activates), CO_simple_molecule (inhibits)
   PMID 15249210, PMID 9126284
- H+_ion_human_space_host: level 1 if sa256 = 1 and sa257 = 1 and sa265 = 1 or sa256 = 1 and sa257 = 1 and sa264 = 1; otherwise 0
   inputs: NAD+_simple_molecule_human_space_host (activates), H2O_simple_molecule_human_space_host (activates), CD38 (activates), BST1 (activates)
   Reactome ID:R-HSA-8938076.1 Reactome ID:R-HSA-8870346.2
- PGH2_simple_molecule: level 1 if (sa315 = 1 or sa220 = 1) and sa321 = 1 and sa320 = 1 and sa319 = 1 and csa34 = 0; otherwise 0
   inputs: PGG2_simple_molecule (activates), e-_ion (activates), H+_ion_endoplasmic_space_reticulum (activates), PTGS2 (activates), PTCS2:celecoxib_complex (inhibits), MNA_simple_molecule (activates)
   Reactome ID:R-HSA-2309773.4
- 3HKYN_simple_molecule: level 1 if sa17 = 1 and sa24 = 1 and sa39 = 1 and sa219 = 1 and sa377 = 1; otherwise 0
   inputs: L-Kynurenine_simple_molecule (activates), NADPH_simple_molecule_cell (activates), O2_simple_molecule (activates), H+_ion_cell (activates), KMO (activates)
   Reactome ID:R-HSA-71200.2
- NAM_simple_molecule_human_space_host: level 1 if sa256 = 1 and sa257 = 1 and sa265 = 1 or sa256 = 1 and sa257 = 1 and sa264 = 1; otherwise 0
   inputs: NAD+_simple_molecule_human_space_host (activates), H2O_simple_molecule_human_space_host (activates), CD38 (activates), BST1 (activates)
   Reactome ID:R-HSA-8938076.1 Reactome ID:R-HSA-8870346.2
- NAD+_simple_molecule_human_space_host: level 1 if sa249 = 1 and sa250 = 1 and sa252 = 1 and csa20 = 1; otherwise 0
   inputs: dh-beta-NAD_simple_molecule (activates), O2_ion (activates), H+_ion_human_space_host (activates), RNLS:FAD_complex (activates)
   Reactome ID:R-HSA-8956458.1
- Pi_ion: level 1 if sa260 = 1 and sa257 = 1 and csa35 = 1 or sa256 = 1 and sa257 = 1 and csa35 = 1; otherwise 0
   inputs: NMN_simple_molecule_human_space_host (activates), H2O_simple_molecule_human_space_host (activates), NT5E:Zn2+_complex (activates), NAD+_simple_molecule_human_space_host (activates)
   Reactome ID:R-HSA-8940074.4 Reactome ID:R-HSA-8940070.2
- KYNA_simple_molecule: level 1 if sa12 = 1; otherwise 0
   inputs: AP-DOBu_simple_molecule (activates)
   Reactome ID:R-HSA-893609.1
- HMOX1_rna: level 1 if sa62 = 1 or sa64 = 1 or sa31 = 1; otherwise 0
   inputs: IFN-G (activates), NO_simple_molecule (activates), 3HAA_simple_molecule (activates)
   PMID 15249210, PMID 12706494, PMID 11287117
- T-cell_space_apoptosis_phenotype: level 1 if sa31 = 1 and sa32 = 1 and sa17 = 1 or sa373 = 1; otherwise 0
   inputs: 3HAA_simple_molecule (activates), 3HKYN_simple_molecule (activates), L-Kynurenine_simple_molecule (activates), CA_simple_molecule (activates)
   PMID 12186837, PMID 17476692
- NAM_simple_molecule_cell: level 1 if sa233 = 1 and sa45 = 1 and sa209 = 1; otherwise 0
   inputs: (ADP-D-ribosyl)(n)-acceptor_simple_molecule (activates), NAD+_simple_molecule_cell (activates), PARPs (activates)
   Reactome ID: R-HSA-8938073.1
- L-Ala_simple_molecule: level 1 if sa17 = 1 and sa20 = 1 and csa1 = 1 and sa13 = 0 and sa16 = 0 and sa14 = 0 or sa32 = 1 and sa353 = 1 and sa34 = 1 or sa17 = 1 and sa20 = 1 and sa19 = 1; otherwise 0
   inputs: L-Kynurenine_simple_molecule (activates), PYR_simple_molecule (activates), PXLP-KYAT1_complex (activates), I3PROPA (inhibits), L-Phe_simple_molecule (inhibits), I3LACT (inhibits), 3HKYN_simple_molecule (activates), H2O_simple_molecule_cell (activates), KYNU (activates), CCBL2 (activates)
   Reactome ID:R-HSA-893596.4 Reactome ID:R-HSA-71217.2 Reactome ID:R-HSA-901097.1
- NAAD_simple_molecule_cell: level 1 if sa199 = 1 and csa16 = 1; otherwise 0
   inputs: NAMN_simple_molecule_cell (activates), NMNAT2:Mg2+_complex (activates)
   Reactome ID: R-HSA-197235.5
- iNOS: level 1 if sa59 = 1; otherwise 0
   inputs: iNOS_rna (activates)
- H2O_simple_molecule_endoplasmic_space_reticulum: level 1 if (sa315 = 1 or sa220 = 1) and sa321 = 1 and sa320 = 1 and sa319 = 1 and csa34 = 0; otherwise 0
   inputs: PGG2_simple_molecule (activates), e-_ion (activates), H+_ion_endoplasmic_space_reticulum (activates), PTGS2 (activates), PTCS2:celecoxib_complex (inhibits), MNA_simple_molecule (activates)
   Reactome ID:R-HSA-2309773.4
- NO_simple_molecule: level 1 if sa378 = 1 and sa24 = 1 and sa39 = 1 and sa60 = 1; otherwise 0
   inputs: L-Arginine_simple_molecule (activates), NADPH_simple_molecule_cell (activates), O2_simple_molecule (activates), iNOS (activates)
   PMID 15249210, PMID 11463332
- monocarboxylates_space_transported_space_by_space_SLC5A8_simple_molecule_cell: level 1 if sa338 = 1 and sa336 = 1 and sa269 = 1; otherwise 0
   inputs: monocarboxylates_space_transported_space_by_space_SLC5A8_simple_molecule_human_space_host (activates), Na+_ion_human_space_host (activates), SLC5A8 (activates)
   Reactome ID: R-HSA-429749.2
- AMP_simple_molecule_cell: level 1 if sa200 = 1 and sa197 = 1 and sa239 = 1 and sa353 = 1 and sa208 = 1; otherwise 0
   inputs: NAAD_simple_molecule_cell (activates), L-Gln_simple_molecule (activates), ATP_simple_molecule_cell (activates), H2O_simple_molecule_cell (activates), NADSYN1_space_hexamer (activates)
   Reactome ID: R-HSA-197271.2
- L-Tryptophan_simple_molecule_cell: level 1 if sa2 = 1 and sa8 = 1; otherwise 0
   inputs: L-Tryptophan_simple_molecule_human_space_host (activates), SLC36A4 (activates)
   Reactome ID:R-HSA-8870352.2
- NMNH_simple_molecule: level 1 if sa286 = 1 and sa288 = 1 and sa284 = 1 and sa289 = 1; otherwise 0
   inputs: NADH_simple_molecule_peroxisome (activates), AMP_simple_molecule_peroxisome (activates), H2O_simple_molecule_peroxisome (activates), NUDT12 (activates)
   Reactome ID:R-HSA-6809287.2
- MNA_simple_molecule: level 1 if sa221 = 1 and sa232 = 1 and sa214 = 1; otherwise 0
   inputs: NAM_simple_molecule_cell (activates), AdoMet_simple_molecule (activates), NNMT (activates)
   Reactome ID: R-HSA-5359451.1
- L-Glu_simple_molecule: level 1 if sa200 = 1 and sa197 = 1 and sa239 = 1 and sa353 = 1 and sa208 = 1; otherwise 0
   inputs: NAAD_simple_molecule_cell (activates), L-Gln_simple_molecule (activates), ATP_simple_molecule_cell (activates), H2O_simple_molecule_cell (activates), NADSYN1_space_hexamer (activates)
   Reactome ID: R-HSA-197271.2
- NMN_simple_molecule_human_space_host: level 1 if sa256 = 1 and sa257 = 1 and csa35 = 1; otherwise 0
   inputs: NAD+_simple_molecule_human_space_host (activates), H2O_simple_molecule_human_space_host (activates), NT5E:Zn2+_complex (activates)
   Reactome ID:R-HSA-8940070.2
- PPi(3-)_simple_molecule_nucleus: level 1 if sa291 = 1 and sa293 = 1 and csa26 = 1; otherwise 0
   inputs: NAMN_simple_molecule_nucleus (activates), ATP_simple_molecule_nucleus (activates), NMNAT1:Zn2+_complex (activates)
   Reactome ID:R-HSA-200512.4
- PGI2_simple_molecule: level 1 if sa317 = 1 and sa339 = 1; otherwise 0
   inputs: PGH2_simple_molecule (activates), PTGIS (activates)
   Reactome ID:R-HSA-76496.2
- Na+_ion_cell: level 1 if sa338 = 1 and sa336 = 1 and sa269 = 1; otherwise 0
   inputs: monocarboxylates_space_transported_space_by_space_SLC5A8_simple_molecule_human_space_host (activates), Na+_ion_human_space_host (activates), SLC5A8 (activates)
   Reactome ID: R-HSA-429749.2
- NADPH_simple_molecule_mitochondrial_space_matrix: level 1 if sa101 = 1 and sa94 = 1 and sa106 = 1; otherwise 0
   inputs: S-NADPHX_simple_molecule (activates), ATP_simple_molecule_mitochondrial_space_matrix (activates), CARKD (activates)
   Reactome ID:R-HSA-6806967.2
- Citrulline_simple_molecule: level 1 if sa378 = 1 and sa24 = 1 and sa39 = 1 and sa60 = 1; otherwise 0
   inputs: L-Arginine_simple_molecule (activates), NADPH_simple_molecule_cell (activates), O2_simple_molecule (activates), iNOS (activates)
   PMID 15249210, PMID 11463332
- S-NADPHX_simple_molecule: level 1 if sa102 = 1 and sa329 = 1; otherwise 0
   inputs: R-NADPHX_simple_molecule (activates), APOA1BP (activates)
   Reactome ID:R-HSA-6806966.2
- H2O2_simple_molecule: level 1 if sa249 = 1 and sa250 = 1 and sa252 = 1 and csa20 = 1; otherwise 0
   inputs: dh-beta-NAD_simple_molecule (activates), O2_ion (activates), H+_ion_human_space_host (activates), RNLS:FAD_complex (activates)
   Reactome ID:R-HSA-8956458.1
- NMN_simple_molecule_cell: level 1 if sa238 = 1 and sa239 = 1 and sa237 = 1 or sa238 = 1 and sa239 = 1 and sa236 = 1; otherwise 0
   inputs: NR_simple_molecule (activates), ATP_simple_molecule_cell (activates), NMRK2 (activates), NMRK1 (activates)
   Reactome ID: R-HSA-8869627.3 Reactome ID: R-HSA-8869633.3
- NRNAM_simple_molecule: level 1 if sa260 = 1 and sa257 = 1 and csa35 = 1; otherwise 0
   inputs: NMN_simple_molecule_human_space_host (activates), H2O_simple_molecule_human_space_host (activates), NT5E:Zn2+_complex (activates)
   Reactome ID:R-HSA-8940074.4
- ADP-ribose_simple_molecule: level 1 if sa256 = 1 and sa257 = 1 and sa265 = 1 or sa256 = 1 and sa257 = 1 and sa264 = 1; otherwise 0
   inputs: NAD+_simple_molecule_human_space_host (activates), H2O_simple_molecule_human_space_host (activates), CD38 (activates), BST1 (activates)
   Reactome ID:R-HSA-8938076.1 Reactome ID:R-HSA-8870346.2